Reaction: ceftizoxime(1-) + H2O = Substituted beta-amino acid
Not balanced or not checked.
Compounds:
- ceftizoxime(1-) (MNXM153257; chebi:55498), C13H12N5O5S2, charge -1, SMILES CO/N=C(\C(=O)N[C@@H]1C(=O)N2C(C(=O)[O-])=CCS[C@H]12)C1=CSC(N)=N1
- H2O (WATER; mnx:WATER), H2O, charge 0, SMILES [H]O[H]
- Substituted beta-amino acid (MNXM740674; sabiorkM:6865)

The same reaction in each source database:
- SABIO-RK: H2O + Ceftizoxime = Substituted beta-amino acid

Names: beta-lactamase
EC numbers: 3.5.2.6 (beta-lactamase)
Source identifiers: SABIO-RK 10372
MetaNetX MNXR129659
